OTULIN mutation
KEGG variant 90268v1, Homo sapiens
Type: Loss of function
Gene: OTULIN  ubiquitin thioesterase otulin

Variations:
mutations; OmimVar: 615712

Networks:
TNF signaling (nt06516)

Diseases:
Autoinflammation, panniculitis, and dermatosis syndrome (H02414)

References:
Manthiram K et al. The monogenic autoinflammatory diseases define new pathways in human innate immunity and inflammation. Nat Immunol 18:832-842 (2017) PMID:28722725
Aksentijevich I and Zhou Q. NF-kappaB Pathway in Autoinflammatory Diseases: Dysregulation of Protein Modifications by Ubiquitin Defines a New Category of Autoinflammatory Diseases. Front Immunol 8:399 (2017) PMID:28469620
